a [glycerolipid]-(9Z,11E,13E)-octadecatrienoate (cpd35979) in ModelSEED biochemistry

formula C18H29OR, charge 0; SMILES *C(=O)CCCCCCC/C=C\C=C\C=C\CCCC

Synonyms: a (9Z,11E,13E)-octadecatrienoyl-containing glycerolipid; a [glycerolipid]-alpha-eleostearate; a [glycerolipid]-alpha-eleostearic acid

MetaCyc CPD-17405; ChEBI 88254

Formed in:
- O2 + 2 H+ + 2 FERROCYTOCHROME-B5 + Linoleoyl-groups <=> 2 H2O + 2 FERRICYTOCHROME-B5 + a [glycerolipid]-(9Z,11E,13E)-octadecatrienoate (rxn46665)
- O2 + 2 H+ + Linoleoyl-groups + 2 Fe(II)-[cytochrome b5] <=> 2 H2O + a [glycerolipid]-(9Z,11E,13E)-octadecatrienoate + 2 Fe(III)-[cytochrome b5] (rxn52267)